# Glucagon receptor (gene GCGR, UniProt P47871, HMDBP07710, locus 17q25); also called GL-R

Organism: Homo sapiens
Location: Cell membrane; Multi-pass membrane protein
General function: Involved in transmembrane receptor activity
Specific function: This is a receptor for glucagon which plays a central role in regulating the level of blood glucose by controlling the rate of hepatic glucose production and insulin secretion. The activity of this receptor is mediated by G proteins which activate adenylyl cyclase and also a phosphatidylinositol-calcium second messenger system
Domains: 7tm_2 (PF00002), HRM (PF02793)

## Associated metabolites
Calcium; Glucagon

## Gene Ontology
Component: cell part; membrane
Function: transmembrane receptor activity; g-protein coupled receptor activity; glucagon receptor activity; receptor activity; signal transducer activity; molecular transducer activity
Process: g-protein coupled receptor protein signaling pathway; cell surface receptor linked signaling pathway; signaling pathway; signaling

## References
PMID 15489334, PMID 7507321, PMID 8144028, PMID 8020989, PMID 7589886